UBL5
Organism: Homo sapiens
Identifier: Q9BZL1
Protein name: Ubiquitin-like protein 5

Regulation collected from pathway and interaction resources:
- CLK4 (Dual specificity protein kinase CLK4) acts on UBL5 [BioGRID, HINT, HPRD, Lit-BM-17, PhosphoPoint, SPIKE; PMID 12824502, 12705895, 17145710]
- CLK1 (Dual specificity protein kinase CLK1) acts on UBL5 [HPRD, PhosphoPoint, SPIKE; PMID 12705895, 16189514]
- Binding partners, no direction known: SART1 [HINT, HPRD, IntAct, Lit-BM-17, SPIKE; PMID 15620657, 21614000, 23726919, 24872507, 25092792, 30315277, 38658629, 22365833, 17145710]; SERTAD3 [HuRI, IntAct; PMID 32296183]

Intercellular roles and location: intracellular